Haecon_GEMv05: Glucocorticoid biosynthesis
Organism: Haemonchus contortus
4 reactions and 1 gene.

reaction | equation | compartment | EC | gene rule | PMID
MAR01995: steroid,reduced ferredoxin:oxygen oxidoreductase (11-hydroxylating) | 11-deoxycortisol + H+ + NADPH + O2 => cortisol + H2O + NADP+ | mitochondria | 1.14.15.4 | V3C99_012602 | 2592361, 1741400, 9536209
MAR02000 | cortisol + H+ + 2 NADPH + O2 => 11beta-hydroxyandrost-4-ene-3,17-dione + acetate + 2 H2O + 2 NADP+ | mitochondria | 1.14.15.4, 1.14.99.- | V3C99_012602 | 10049998
MAR01999 | cortisol + H+ + 2 NADPH + O2 => 11beta-hydroxyandrost-4-ene-3,17-dione + acetate + 2 H2O + 2 NADP+ | cytosol | 1.14.15.4, 1.14.99.9 | V3C99_012602 | 10049998
MAR02001 | cortisol + H+ + 2 NADPH + O2 => 11beta-hydroxyandrost-4-ene-3,17-dione + acetate + 2 H2O + 2 NADP+ | endoplasmic reticulum | 1.14.15.4, 1.14.99.- | V3C99_012602 | 10049998